MNXR185218: oviductin

Reaction: Peptides-holder (MNXM1091371) + Egg-glycoprotein-Gp41 (MNXM1101071) = Egg-glycoprotein-Gp43 (MNXM1101129) + H2O (WATER)
Not balanced or not checked.
Compounds:
- Peptides-holder (MNXM1091371; seedM:cpd36163), C2H3NO2*2, charge 0, SMILES [*][NH2+][C@@H]([*])C(=O)[O-]
- Egg-glycoprotein-Gp41 (MNXM1101071; seedM:cpd36729)
- Egg-glycoprotein-Gp43 (MNXM1101129; seedM:cpd36992)
- H2O (WATER; mnx:WATER), H2O, charge 0, SMILES [H]O[H]
EC numbers: 3.4.21.120 (oviductin)

The same reaction in each source database:
- ModelSEED rxn43539: H2O + Egg-glycoprotein-Gp43 = Peptides-holder + Egg-glycoprotein-Gp41
